Pathway: hydrogen sulfide biosynthesis
Organism: Gibberella zeae (strain ATCC MYA-4620 / CBS 123657 / FGSC 9075 / NRRL 31084 / PH-1) (Wheat head blight fungus) (Fusarium graminearum)

Class: Sulfur metabolism

Sub-pathway: sulfite from sulfate
Step 1 of 3: Sulfate adenylyltransferase, gene MET3, UniProt Q4I1N3, EC 2.7.7.4
  sulfate + ATP + H(+) = adenosine 5'-phosphosulfate + diphosphate [RHEA:18133]
  Regulation: Allosterically inhibited by 3'-phosphoadenosine 5'-phosphosulfate (PAPS).
  Location: Cytoplasm
  Function: Catalyzes the first intracellular reaction of sulfate assimilation, forming adenosine-5'-phosphosulfate (APS) from inorganic sulfate and ATP. Plays an important role in sulfate activation as a component of the biosynthesis pathway of sulfur-containing amino acids.
  Evidence for the pathway: by sequence model
